Chloride intracellular channel protein 4 (gene CLIC4, UniProt Q9Y696, HMDBP08193, locus 1p36.11); also called Intracellular chloride ion channel protein p64H1

Organism: Homo sapiens
EC: 1.8.-.-
Location: Cell membrane; Cytoplasm; Mitochondrion; cytoskeleton; centrosome; Cell junction; Nucleus matrix; Cytoplasmic vesicle membrane; Single-pass membrane protein (Probable); Single-pass membrane protein (Probable)
General function: Involved in voltage-gated chloride channel activity
Specific function: Can insert into membranes and form poorly selective ion channels that may also transport chloride ions. Channel activity depends on the pH. Membrane insertion seems to be redox-regulated and may occur only under oxydizing conditions. Promotes cell- surface expression of HRH3. Has alternate cellular functions like a potential role in angiogenesis or in maintaining apical- basolateral membrane polarity during mitosis and cytokinesis. Could also promote endothelial cell proliferation and regulate endothelial morphogenesis (tubulogenesis)

Associated metabolites:
Chloride ion

Gene Ontology:
Component: cell part; membrane
Function: voltage-gated chloride channel activity; chloride channel activity; anion channel activity; ion channel activity; ion transmembrane transporter activity; substrate-specific transmembrane transporter activity; transmembrane transporter activity; transporter activity
Process: transport; ion transport; anion transport; inorganic anion transport; establishment of localization; chloride transport

References:
PMID 15489334, PMID 19608861, PMID 19413330, PMID 11230166, PMID 12163479, PMID 10191309, PMID 10793131, PMID 10070163, PMID 12163372, PMID 14569596, PMID 16239224, PMID 17200346, PMID 17636002, PMID 18302930, PMID 19247789, PMID 16176272, PMID 16581025